ANKRD24 (Homo sapiens): relations recorded in Comparative Toxicogenomics Database
Pathway Commons computed the links between genes from records about chemicals. Many just mean that two genes share a chemical or a treatment in the cited papers.

ANKRD24 has its expression controlled by INS [PMID 28628672].
ANKRD24 is affected by 17beta-estradiol [PMID 31614463]; 3-isobutyl-1-methyl-7H-xanthine [PMID 28628672]; 5-aza-2'-deoxycytidine [PMID 23300844]; Arsenic [PMID 25304211]; BKM120 [PMID 36139627]; CGP 52608 [PMID 28238834]; N(alpha)-methyl-L-tryptophan [PMID 31054353]; N-methyl-4-phenylpyridinium [PMID 24810058]; aristolochic acid A [PMID 33212167]; benzo[a]pyrene [PMID 22228805, 27901495, 32234424]; benzo[e]pyrene [PMID 30157460]; bisphenol F [PMID 28628672]; cisplatin [PMID 23300844, 27392435]; dexamethasone [PMID 28628672]; ethylparaben [PMID 37690743]; indometacin [PMID 28628672]; iron dichloride [PMID 35984750]; methapyrilene [PMID 30157460]; rotenone [PMID 29955902]; sotorasib [PMID 36139627]; sunitinib [PMID 31533062]; trametinib [PMID 36139627]; valproic acid [PMID 29154799].
ANKRD24 is in a complex with RORA.